Possible Homo sapiens genes, matched automatically to the figure's text: SHH, SMO, SUFU

Caption: The canonical Shh signaling pathway. In the absence of Shh, Gli transcription factors are proteolytically processed to repressor forms (GliR), which block the transcription of target genes. Shh binding to the 12-pass transmembrane receptor Patched (Ptc) relieves the inhibition of Smoothened (Smo), which in turn promotes the accumulation of the activator forms of Gli (GliA) while suppressing GliR production. The regulation of Gli activity occurs via an intracellular complex composed of Fused (Fu), Suppressor of Fused (SuFu) and possibly other components (?).
Paper: Sonic hedgehog and Wnt: antagonists in morphogenesis but collaborators in axon guidance. Evelyn C. Avilés, et al. Front Cell Neurosci. 2013;7:86. PMC3677135, F6
Pathway figure: The canonical Shh signaling pathway
